FGB (fibrinogen beta chain)
Signalling relations curated in SPIKE. Organism: Homo sapiens.

- Member of: Fibrinogen (complex)
- Interacts with: FBLN1 (IP) [PMID 16713569]; FGA (Y2H) [PMID 17145710]